SLAMF1: innate immunity interactions
Curated in InnateDB. Organism: Homo sapiens.

SH2D1A interacts with SLAMF1 (physical association). peptide array, PMID 19150402; two hybrid, PMID 11389028; two hybrid, PMID 9774102; affinity chromatography technology, PMID 11477068; affinity chromatography technology, PMID 11806999